Curated chemical-gene interactions, Comparative Toxicogenomics Database
Organism: Xenopus laevis

Interactions in context:
- the compound inhibits the reaction [[6-fluorotestosterone co-treated with Norgestrel] binds to and results in increased activity of AR.L protein] (PMID 33049310)
- the compound binds to and results in increased activity of ESR1.L protein (PMID 33049310)
- the compound binds to and results in increased activity of ESR2.L protein (PMID 33049310)

Compound: tris(1,3-dichloro-2-propyl)phosphate (MeSH C016805)
